Kinetic measurements of one enzymatic reaction
Homo sapiens: 4-trimethylammoniobutyraldehyde dehydrogenase (EC 1.2.1.47), ALDH9A1 (P49189). Source: Kinetic and structural analysis of human ALDH9A1 (PMID 30914451).
  - forward direction

Reaction: 4-Trimethylammoniobutanal + ALDH9A1 <-> Enzyme-ligand complex (SABIO-RK)